Organism: Chlamydia muridarum (strain MoPn / Nigg)

Member: Phospho-N-acetylmuramoyl-pentapeptide-transferase, gene mraY (TC_0138), UniProt Q9PLG6, EC 2.7.8.13
  UDP-N-acetyl-alpha-D-muramoyl-L-alanyl-gamma-D-glutamyl-meso-2,6-diaminopimeloyl-D-alanyl-D-alanine + di-trans,octa-cis-undecaprenyl phosphate = di-trans,octa-cis-undecaprenyl diphospho-N-acetyl-alpha-D-muramoyl-L-alanyl-D-glutamyl-meso-2,6-diaminopimeloyl-D-alanyl-D-alanine + UMP [RHEA:28386]
  Cofactors: Mg(2+)
  Location: Cell inner membrane; Multi-pass membrane protein
  Function: Catalyzes the initial step of the lipid cycle reactions in the biosynthesis of the cell wall peptidoglycan: transfers peptidoglycan precursor phospho-MurNAc-pentapeptide from UDP-MurNAc-pentapeptide onto the lipid carrier undecaprenyl phosphate, yielding undecaprenyl-pyrophosphoryl-MurNAc-pentapeptide, known as lipid I.
  Evidence for the pathway: by sequence model
Member: UDP-N-acetylglucosamine 1-carboxyvinyltransferase, gene murA (TC_0740), UniProt Q9PJT7, EC 2.5.1.7
  phosphoenolpyruvate + UDP-N-acetyl-alpha-D-glucosamine = UDP-N-acetyl-3-O-(1-carboxyvinyl)-alpha-D-glucosamine + phosphate [RHEA:18681]
  Location: Cytoplasm
  Function: Cell wall formation. Adds enolpyruvyl to UDP-N-acetylglucosamine.
  Evidence for the pathway: by sequence model
Member: UDP-N-acetylenolpyruvoylglucosamine reductase, gene murB (TC_0218), UniProt Q9PL89, EC 1.3.1.98
  UDP-N-acetyl-alpha-D-muramate + NADP(+) = UDP-N-acetyl-3-O-(1-carboxyvinyl)-alpha-D-glucosamine + NADPH + H(+) [RHEA:12248]
  Cofactors: FAD
  Location: Cytoplasm
Member: Bifunctional enzyme MurC/Ddl, gene murC/ddl (TC_0143), UniProt Q9PLG1, EC 6.3.2.8, 6.3.2.4
  UDP-N-acetyl-alpha-D-muramate + L-alanine + ATP = UDP-N-acetyl-alpha-D-muramoyl-L-alanine + ADP + phosphate + H(+) [RHEA:23372]
  2 D-alanine + ATP = D-alanyl-D-alanine + ADP + phosphate + H(+) [RHEA:11224]
  Cofactors: Mg(2+), Mn(2+)
  Location: Cytoplasm
  Function: Cell wall formation.
Member: UDP-N-acetylmuramoylalanine--D-glutamate ligase, gene murD (TC_0139), UniProt Q9PLG5, EC 6.3.2.9
  UDP-N-acetyl-alpha-D-muramoyl-L-alanine + D-glutamate + ATP = UDP-N-acetyl-alpha-D-muramoyl-L-alanyl-D-glutamate + ADP + phosphate + H(+) [RHEA:16429]
  Location: Cytoplasm
  Function: Cell wall formation. Catalyzes the addition of glutamate to the nucleotide precursor UDP-N-acetylmuramoyl-L-alanine (UMA).
  Evidence for the pathway: by sequence model
Member: UDP-N-acetylmuramoyl-L-alanyl-D-glutamate--2,6-diaminopimelate ligase, gene murE (TC_0540), UniProt Q9PKC6, EC 6.3.2.13
  UDP-N-acetyl-alpha-D-muramoyl-L-alanyl-D-glutamate + meso-2,6-diaminopimelate + ATP = UDP-N-acetyl-alpha-D-muramoyl-L-alanyl-gamma-D-glutamyl-meso-2,6-diaminopimelate + ADP + phosphate + H(+) [RHEA:23676]
  Cofactors: Mg(2+)
  Location: Cytoplasm
  Function: Catalyzes the addition of meso-diaminopimelic acid to the nucleotide precursor UDP-N-acetylmuramoyl-L-alanyl-D-glutamate (UMAG) in the biosynthesis of bacterial cell-wall peptidoglycan.
  Evidence for the pathway: by sequence model
Member: UDP-N-acetylglucosamine--N-acetylmuramyl-(pentapeptide) pyrophosphoryl-undecaprenol N-acetylglucosamine transferase, gene murG (TC_0142), UniProt Q9PLG2, EC 2.4.1.227
  di-trans,octa-cis-undecaprenyl diphospho-N-acetyl-alpha-D-muramoyl-L-alanyl-D-glutamyl-meso-2,6-diaminopimeloyl-D-alanyl-D-alanine + UDP-N-acetyl-alpha-D-glucosamine = di-trans,octa-cis-undecaprenyl diphospho-[N-acetyl-alpha-D-glucosaminyl-(1->4)]-N-acetyl-alpha-D-muramoyl-L-alanyl-D-glutamyl-meso-2,6-diaminopimeloyl-D-alanyl-D-alanine + UDP + H(+) [RHEA:31227]
  Location: Cell inner membrane; Peripheral membrane protein; Cytoplasmic side
  Evidence for the pathway: by sequence model
Member: Probable lipid II flippase MurJ, gene murJ (TC_0913), UniProt Q9PJB9
  Location: Cell inner membrane; Multi-pass membrane protein
  Function: Involved in peptidoglycan biosynthesis. Transports lipid-linked peptidoglycan precursors from the inner to the outer leaflet of the cytoplasmic membrane.
  Evidence for the pathway: by similarity

Pathway: peptidoglycan biosynthesis (cell wall biogenesis) in Chlamydia muridarum (strain MoPn / Nigg).
